Ortholog: holo-[acyl-carrier protein] synthase
KEGG ortholog K00997
Symbol: acpS
EC: 2.7.8.7

[Reactions catalysed]
  CoA + Apo-[acyl-carrier protein] <=> Adenosine 3',5'-bisphosphate + Acyl-carrier protein (R01625)

[Pathways]
  Mycolic acid biosynthesis (map00074)
  Pantothenate and CoA biosynthesis (map00770)
  Metabolic pathways (map01100)
  Biosynthesis of secondary metabolites (map01110)

[Functional classification]
  Enzymes > 2. Transferases > 2.7  Transferring phosphorus-containing groups > 2.7.8  Transferases for other substituted phosphate groups > 2.7.8.7  holo-[acyl-carrier-protein] synthase

[Genes in model organisms]
  Saccharomyces cerevisiae (budding yeast): PPT2
  Escherichia coli K-12 MG1655: acpS
  Bacillus subtilis subsp. subtilis 168: acpS
  Schizosaccharomyces pombe (fission yeast): ppt2
  Mycobacterium tuberculosis H37Rv: acpS

[Cross-references]
  COG: COG0736
  GO: 0008897

[References]
  Stuible HP et al. A novel phosphopantetheine:protein transferase activating yeast mitochondrial acyl carrier protein. J Biol Chem 273:22334-9 (1998) PMID:9712852
  Lambalot RH and Walsh CT. Cloning, overproduction, and characterization of the Escherichia coli holo-acyl carrier protein synthase. J Biol Chem 270:24658-61 (1995) PMID:7559576
  Chalut C et al. The nonredundant roles of two 4'-phosphopantetheinyl transferases in vital processes of Mycobacteria. Proc Natl Acad Sci U S A 103:8511-6 (2006) doi:10.1073/pnas.0511129103
